Pathway figure: Supposed metabolic pathway of BHET in strain GA1 (A), and the diagram of the metabolism of BETH catalyzed by R
Paper: Perspectives on the microorganisms with the potentials of PET-degradation. Xiao-huan Liu, et al. Front Microbiol. 2025;16(NA). PMC11938130, F4

Caption: The supposed metabolic pathway of BHET in strain GA1 (A), and the diagram of the metabolism of BETH catalyzed by R. biphenylivorans GA1 and Burkholderia sp. EG1 co-culture (B)
